Potassium Chloride
Cavia porcellus, Comparative Toxicogenomics Database, MeSH D011189

Effects on cell and tissue processes:
- 9-phenanthrol affects the reaction [Potassium Chloride results in increased smooth muscle contraction], in Urinary Bladder, Muscle, Smooth (PMID 33625779)
- 9-phenanthrol inhibits the reaction [Potassium Chloride results in increased smooth muscle contraction], in Urinary Bladder, Muscle, Smooth (PMID 23302778)
- Glyburide inhibits the reaction [Potassium Chloride results in increased smooth muscle contraction], in Urinary Bladder, Muscle, Smooth (PMID 33625779)
- Potassium Chloride results in increased smooth muscle contraction, in Urinary Bladder, Muscle, Smooth (PMID 23302778, 33625779)
- [Calcium Chloride co-treated with Potassium Chloride] results in increased vasoconstriction, in Pulmonary Artery (PMID 16621637)
- Homocysteine promotes the reaction [[Calcium Chloride co-treated with Potassium Chloride] results in increased vasoconstriction], in Pulmonary Artery (PMID 16621637)
- Homocysteine promotes the reaction [Potassium Chloride results in increased vasoconstriction], in Pulmonary Artery (PMID 16621637)
- Potassium Chloride results in increased vasoconstriction, in Pulmonary Artery (PMID 16621637)
